CELSR1
Organism: Homo sapiens
Protein name: Cadherin EGF LAG seven-pass G-type receptor 1

Ligands in cell-cell communication lists:
PSAP (Prosaposin): listed by Baccin 2019 (via LIANA), Cellinker (via LIANA), EMBRACE (via LIANA), LIANA consensus, LRdb, NicheNet v2, OmniPath ligrecextra, Ramilowski 2015, iTALK; literature supported; PMID 16169070, 16713569